2-deoxy-scyllo-inosamine dehydrogenase (neoA, UniProt A0A1D8G9V9)

Organism: not recorded
EC: 1.1.1.329

Reactions catalysed
2-Deoxy-scyllo-inosamine + NAD <=> 3-Amino-2,3-dideoxy-scyllo-inosose + NADH + Hydrogen Ion